Complex: Disc1-Kalrn-Rac1 complex
Organism: Rattus norvegicus
Source: CORUM 5.0

Subunits:
- Disc1
- Kalrn
- Rac1